MAML3
Type: protein
Organism: Homo sapiens
Identifier: Q96JK9
Protein name: Mastermind-like protein 3

Curated causal relations that act on it:
NOTCH (protein family: NOTCH1, NOTCH2, NOTCH4, NOTCH3) up-regulates MAML3 by binding.
  Evidence (PMID 12370315; Homo sapiens): Genetic ablation or activation of the pathway reveals that Notch signalling promotes differentiation of the hair follicle, sebaceous gland and interfollicular epidermal lineages

NOTCH4 (Neurogenic locus notch homolog protein 4) up-regulates MAML3 by binding.
  Evidence (PMID 12370315; Homo sapiens): Moreover, as determined by using coimmunoprecipitation assays, each maml protein was found to be capable of forming a multiprotein complex with the intracellular domain of each notch receptor (icn1 to -4) and csl in vivo

RBPJ (Recombining binding protein suppressor of hairless) up-regulates MAML3 by binding.
  Evidence (PMID 21873209; Homo sapiens): When bound to the active intracellular domain of notch (nicd), rbpj recruits a coactivator complex, including a mastermind homologue (maml1-3 in mammals), and drives a complex transcriptional program with pervasive phenotypic effects.